Reaction: L-Threonyl-tRNA(Val) (MNXM1137621) + H2O (WATER) = tRNA(Val) (MNXM1137643) + L-threonine (MNXM142)
Not balanced or not checked.
Compounds:
- L-Threonyl-tRNA(Val) (MNXM1137621; sabiorkM:32550)
- H2O (WATER; mnx:WATER), H2O, charge 0, SMILES [H]O[H]
- tRNA(Val) (MNXM1137643; sabiorkM:3833), C20H29N5O16P2*2, charge 0, SMILES [*]C1OC(CO)C(OP(=O)(O)OCC2OC([*])C(O)C2OP(=O)(O)OCC2OC(N3C=NC4=C(N)N=CN=C43)C(O)C2O)C1O
- L-threonine (MNXM142; chebi:57926), C4H9NO3, charge 0, SMILES C[C@@H](O)[C@H]([NH3+])C(=O)[O-]

The same reaction in each source database:
- SABIO-RK: H2O + L-Threonyl-tRNA(Val) = L-Threonine + tRNA(Val)

Names: valine--tRNA ligase
EC numbers: 6.1.1.9 (valine--tRNA ligase)
Source identifiers: SABIO-RK 15982
MetaNetX MNXR195334
